Pathway: putrescine biosynthesis via agmatine pathway
Organism: Escherichia coli (strain ATCC 8739 / DSM 1576 / NBRC 3972 / NCIMB 8545 / WDCM 00012 / Crooks)

Class: Amine and polyamine biosynthesis

Sub-pathway: putrescine from agmatine
Step 1 of 1: Agmatinase, gene speB (EcolC_0774), UniProt B1IT67, EC 3.5.3.11
  agmatine + H2O = urea + putrescine [RHEA:13929]
  Cofactors: Mn(2+)
  Function: Catalyzes the formation of putrescine from agmatine.
  Evidence for the pathway: by sequence model
